MNXR197876: CTP:3-deoxy-D-manno-octulosonate cytidylyltransferase

Reaction: CTP + 3-deoxy-D-manno-octulosonate = diphosphate + CMP-3-deoxy-beta-D-manno-octulosonate
Mass and charge balanced.
Compounds:
- CTP (MNXM1103718; chebi:37563), C9H12N3O14P3, charge -4, SMILES NC1=NC(=O)N([C@@H]2O[C@H](COP(=O)([O-])OP(=O)([O-])OP(=O)([O-])[O-])[C@@H](O)[C@H]2O)C=C1
- 3-deoxy-D-manno-octulosonate (MNXM734869; chebi:16064), C8H13O8, charge -1, SMILES O=C([O-])C(=O)C[C@@H](O)[C@@H](O)[C@H](O)[C@H](O)CO
- diphosphate (MNXM11; chebi:33019), HO7P2, charge -3, SMILES [H]OP(=O)([O-])OP(=O)([O-])[O-]
- CMP-3-deoxy-beta-D-manno-octulosonate (MNXM1364525; chebi:85987), C17H24N3O15P, charge -2, SMILES NC1=NC(=O)N([C@@H]2O[C@H](COP(=O)([O-])O[C@@]3(C(=O)[O-])C[C@@H](O)[C@@H](O)[C@@H]([C@H](O)CO)O3)[C@@H](O)[C@H]2O)C=C1
EC numbers: 2.7.7.38 (3-deoxy-manno-octulosonate cytidylyltransferase)

The same reaction in each source database:
- KEGG R03351 (CTP:3-deoxy-D-manno-octulosonate cytidylyltransferase): CTP + 3-Deoxy-D-manno-octulosonate <=> Diphosphate + CMP-3-deoxy-D-manno-octulosonate
- ModelSEED rxn02405 (CTP:3-deoxy-D-manno-octulosonate cytidylyltransferase; 2-keto-3-deoxyoctonate cytidylyltransferase; 3-Deoxy-D-manno-octulosonate cytidylyltransferase; 3-deoxy-manno-octulosonate cytidylyltransferase; 3-deoxy-manno-octulosonatecytidylyltransferase; CMP-3-deoxy-D-manno-octulosonate pyrophosphorylase; CMP-3-deoxy-D-manno-octulosonate synthetase; CMP-KDO synthetase; CTP:CMP-3-deoxy-D-manno-octulosonate cytidylyltransferase; R03351; cytidine monophospho-3-deoxy-D-manno-octulosonate pyrophosphorylase): CTP + KDO = PPi + H+ + CMP-KDO
- VMH KDOCT2: CTP + 3-Deoxy-D-manno-2-octulosonate => Diphosphate + CMP-3-deoxy-D-manno-octulosonate
